c1qa (ZFIN:ZDB-GENE-050522-86)
GO-CAM causal activity model. Organism: Danio rerio.

Annotated activities:
- c1qa acts causally upstream of or within complement activation, classical pathway [direct assay: PMID 20615881]
- c1qa has no recorded molecular function [no data found: GO_REF:0000015]